Possible Homo sapiens genes, matched automatically to the figure's text: PTS, DHPS

Caption: Folate biosynthesis and structures of pathway intermediates. (a) Conventional and alternative folate biosynthetic pathways. (i) The conventional folate biosynthetic scheme is found in plants, bacteria and lower eukaryotes that are capable of de novo folate synthesis. (ii) The alternative scheme is found in P. falciparum, in which PfPTPS provides a route to 6HMDP that bypasses the need for a DHNA activity. HPPK and DHPS activities are found on a single bifunctional protein in P. falciparum and related organisms (). The asterisked metabolite in pathway (ii) was identified only from its oxidation product []. Enzymes are shown in boxes. Abbreviations: GCHI, GTP cyclohydrolase I; PP/P, sequential pyrophosphatase and phosphatase activities (the pyrophosphatase has been identified in several organisms [,]); DHNA, dihydroneopterin aldolase; HPPK, hydroxymethyldihydropterin pyrophosphokinase: DHPS, dihydropteroate synthase; DHFS, dihydrofolate synthase; PfPTPS, pyruvoyltetrahydropterin synthase orthologue from P. falciparum; pAB, p-aminobenzoate; L-Glu, L-glutamate. (b) Structures of the two products of the PfPTPS reaction in Figure 1a, scheme (ii). (i) 6-pyruvoyl-5,6,7,8-tetrahydropterin. (ii) 6HMDP.
Paper: Plasmodium falciparum: a paradigm for alternative folate biosynthesis in diverse microorganisms?. John E. Hyde, et al. Trends Parasitol. ;24(11):502-508. PMC2720532, F1
Pathway figure: Folate biosynthesis and structures of pathway intermediates
